Organism: Saccharomyces cerevisiae (strain ATCC 204508 / S288c) (Baker's yeast)

Sub-pathway: pyridoxal 5'-phosphate from pyridoxamine 5'-phosphate
Step 1 of 1: Pyridoxamine 5'-phosphate oxidase, gene PDX3 (YBR035C), UniProt P38075, EC 1.4.3.5
  pyridoxamine 5'-phosphate + O2 + H2O = pyridoxal 5'-phosphate + H2O2 + NH4(+) [RHEA:15817]
  pyridoxine 5'-phosphate + O2 = pyridoxal 5'-phosphate + H2O2 [RHEA:15149]
  Cofactors: FMN
  Location: Mitochondrion intermembrane space
  Function: Catalyzes the oxidation of either pyridoxine 5'-phosphate (PNP) or pyridoxamine 5'-phosphate (PMP) into pyridoxal 5'-phosphate (PLP).

Sub-pathway: pyridoxal 5'-phosphate from pyridoxine 5'-phosphate
Step 1 of 1: Pyridoxamine 5'-phosphate oxidase, gene PDX3 (YBR035C), UniProt P38075, EC 1.4.3.5
  pyridoxamine 5'-phosphate + O2 + H2O = pyridoxal 5'-phosphate + H2O2 + NH4(+) [RHEA:15817]
  pyridoxine 5'-phosphate + O2 = pyridoxal 5'-phosphate + H2O2 [RHEA:15149]
  Cofactors: FMN
  Location: Mitochondrion intermembrane space
  Function: Catalyzes the oxidation of either pyridoxine 5'-phosphate (PNP) or pyridoxamine 5'-phosphate (PMP) into pyridoxal 5'-phosphate (PLP).

Pathway: pyridoxal 5'-phosphate salvage (cofactor metabolism) in Saccharomyces cerevisiae (strain ATCC 204508 / S288c) (Baker's yeast).
